Reaction: H+ + NADPH + O2 + 2-Mercaptoethanol + 3-Indoleacetaldoxime <-> 2 H2O + NADP+ + S-Mercaptoyl-indole-3-acetaldoxime (SABIO-RK)
MetaNetX Reaction: MNXR172459

Arabidopsis thaliana: (methylsulfanyl)alkanaldoxime N-monooxygenase (EC 1.14.14.43), CYP83A1 (P48421). Source: The involvement of two p450 enzymes, CYP83B1 and CYP83A1, in auxin homeostasis and glucosinolate biosynthesis (PMID 11553739).
  3-Indoleacetaldoxime + H+ + NADPH + 2-Mercaptoethanol + O2 => S-Mercaptoyl-indole-3-acetaldoxime + NADP+ + H2O; recombinant; pH 7.6, 28 °C; concentration(NADPH) 0.0001 M, concentration(unknown compound) 5e-07 M, concentration(2-Mercaptoethanol) 0.01 M, kcat 0.1667 s^-1, concentration(3-Indoleacetaldoxime) 0.001 M
Arabidopsis thaliana: aromatic aldoxime N-monooxygenase (EC 1.14.14.45), CYP83B1 (O65782). Source: The involvement of two p450 enzymes, CYP83B1 and CYP83A1, in auxin homeostasis and glucosinolate biosynthesis (PMID 11553739).
  3-Indoleacetaldoxime + 2-Mercaptoethanol + NADPH + O2 + H+ => S-Mercaptoyl-indole-3-acetaldoxime + H2O + NADP+; recombinant; pH 7.6, 28 °C; concentration(3-Indoleacetaldoxime) 0.001 M, concentration(2-Mercaptoethanol) 0.01 M, concentration(unknown compound) 5e-07 M, concentration(NADPH) 0.0001 M, kcat 0.4333 s^-1